Regulon: PdxQ regulon
Organism: Janibacter sp. HTCC2649
Source: RegPrecise 3
Regulator type: Transcription factor
Size: 2 genes in 2 operons
Method: comparative genomics reconstruction; positions are relative to the first gene's start codon
Biological process: Pyridoxine/pyridoxal homeostasis; Metabolite transport
Effector: Pyridoxal-5-phosphate
Regulator family: GntR/MocR
Regulator locus tag: JNB_02495
Regulog: PdxQ - Micrococcineae

Regulated operons:
- pdxQ. Site: AGCGCTATCAT-(15)-ACGATAGCACC at -19 (score 8.9). Genes: pdxQ (JNB_02495): Transcriptional regulator, GntR/MocR family.
- PF00892. Site: GGTGCTATCGT-(15)-ATGATAGCGCT at -103 (score 8.9). Genes: PF00892 (JNB_02485): Permease of the drug/metabolite transporter (DMT) superfamily.
